Kinetic measurements of one enzymatic reaction (part 2 of 2)
Homo sapiens: indoleamine 2,3-dioxygenase (EC 1.13.11.52), IDO1 (P14902). Source: Structural insights into substrate and inhibitor binding sites in human indoleamine 2,3-dioxygenase 1 (PMID 29167421).
  L-Tryptophan + O2 => L-Formylkynurenine; cofactor Heme; rate law Substrate inhibition; recombinant; pH 7.4, 25 °C; concentration(L-Tryptophan) 0 to 0.01 M, Km(L-Tryptophan) 2.3e-05 M, kcat 0.05 s^-1, kcat 4.3 s^-1, Ki(L-Tryptophan) 7e-05 M, concentration(unknown compound) 1e-07 to 2.5e-07 M
  L-Tryptophan + O2 => L-Formylkynurenine; cofactor Heme
  O2 + L-Tryptophan => L-Formylkynurenine; cofactor Heme
  O2 + L-Tryptophan => L-Formylkynurenine; inhibited by Indole-3-ethanol; cofactor Heme
Homo sapiens: indoleamine 2,3-dioxygenase (EC 1.13.11.52), IDO1 (P14902). Source: Inhibition Mechanisms of Human Indoleamine 2,3 Dioxygenase 1 (PMID 29897749).
  O2 + L-Tryptophan => L-Formylkynurenine; activated by Indole-3-ethanol; cofactor Heme
  O2 + L-Tryptophan => L-Formylkynurenine; cofactor Heme
  L-Tryptophan + O2 => L-Formylkynurenine; cofactor Heme
  values for mutant IDO1 S167H, His-tag, pH 7.4, 25.0 °C: Km(L-Tryptophan) 2e-05 M, kcat(L-Tryptophan) 0.6 s^-1
Homo sapiens: indoleamine 2,3-dioxygenase (EC 1.13.11.52), IDO1 (P14902). Source: Discovery and characterization of natural products as novel indoleamine 2,3-dioxygenase 1 inhibitors through high-throughput screening (PMID 31197246).
  L-Tryptophan + O2 => L-Formylkynurenine; inhibited by 9-O-Demethyltrigonostemone; cofactor Heme
  O2 + L-Tryptophan => L-Formylkynurenine; inhibited by Shikonin; cofactor Heme
  O2 + L-Tryptophan => L-Formylkynurenine; inhibited by Dihydrotanshinone I; cofactor Heme
  O2 + L-Tryptophan => L-Formylkynurenine; inhibited by INCB024360; cofactor Heme
  O2 + L-Tryptophan => L-Formylkynurenine; inhibited by 9-O-Demethyltrigonostemone; cofactor Heme
  O2 + L-Tryptophan => L-Formylkynurenine; inhibited by 9-O-Demethyltrigonostemone; cofactor Heme; rate law Noncompetitive inhibition; recombinant; pH 6.5, 37 °C; concentration(L-Tryptophan) 7.5e-06 to 3e-05 M, concentration(unknown compound) 1.7e-08 M, Ki(9-O-Demethyltrigonostemone) 6.9e-06 M
  L-Tryptophan + O2 => L-Formylkynurenine; inhibited by Dihydrotanshinone I; cofactor Heme; rate law Uncompetitive inhibition; recombinant; pH 6.5, 37 °C; Ki(Dihydrotanshinone I) 2.8e-06 M, concentration(unknown compound) 1.7e-08 M, concentration(L-Tryptophan) 7.5e-06 to 3e-05 M
Homo sapiens: indoleamine 2,3-dioxygenase (EC 1.13.11.52), IDO1 (P14902). Source: Human indolylamine 2,3-dioxygenase. Its tissue distribution, and characterization of the placental enzyme (PMID 3877502).
  O2 + L-Tryptophan => L-Formylkynurenine; tissue placenta; cofactor Heme; rate law Michaelis-Menten; pH 6.5, 37 °C; Vmax 6.533e-06 mol s^-1 g^-1, Km(L-Tryptophan) 2.5e-05 M, concentration(L-Tryptophan) 0 to 0.0004 M
Homo sapiens: indoleamine 2,3-dioxygenase (EC 1.13.11.52), IDO2 (Q6ZQW0). Source: Indoleamine 2,3-dioxygenase is the anticancer target for a novel series of potent naphthoquinone-based inhibitors (PMID 18318466).
  L-Tryptophan + O2 => L-Formylkynurenine; inhibited by Menadione; cofactor Heme
  O2 + L-Tryptophan => L-Formylkynurenine; inhibited by alpha-Caryopterone; cofactor Heme
  L-Tryptophan + O2 => L-Formylkynurenine; inhibited by (3S,4S)-4-(Benzylamino)-3-hydroxy-2,2-dimethyl-3,4-dihydrobenzo[g]chromene-5,10-dione; cofactor Heme
  O2 + L-Tryptophan => L-Formylkynurenine; inhibited by (3R,4S)-4-(Butylamino)-3-hydroxy-2,2-dimethyl-3,4-dihydro-2H-benzo[g]chromene-5,10-dione; cofactor Heme
Homo sapiens: indoleamine 2,3-dioxygenase (EC 1.13.11.52), IDO2 (Q6ZQW0). Source: Purification and kinetic characterization of human indoleamine 2,3-dioxygenases 1 and 2 (IDO1 and IDO2) and discovery of selective IDO1 inhibitors (PMID 21835273).
  L-Tryptophan + O2 => L-Formylkynurenine; cofactor Heme
  O2 + L-Tryptophan => L-Formylkynurenine; inhibited by N-Methyl-L-tryptophan; cofactor Heme
  O2 + L-Tryptophan => L-Formylkynurenine; inhibited by Necrostatin-1; cofactor Heme
  values for wildtype IDO1, N-terminal His6-tag, pH 7.0, 22.0 °C: Km(L-Tryptophan) 1.41e-05 M, kcat(L-Tryptophan) 1 s^-1, kcat/Km(L-Tryptophan) 7.09e+04 M^-1 s^-1
  values for wildtype IDO2 (aa 14-420), C-terminal His6-tag, pH 7.0, 22.0 °C: kcat/Km(L-Tryptophan) 4500 M^-1 s^-1
Homo sapiens: indoleamine 2,3-dioxygenase (EC 1.13.11.52), IDO2 (Q6ZQW0). Source: Human indoleamine 2,3-dioxygenase-2 has substrate specificity and inhibition characteristics distinct from those of indoleamine 2,3-dioxygenase-1 (PMID 24875753).
  O2 + L-Tryptophan => L-Formylkynurenine; tissue liver; cofactor Heme; rate law Michaelis-Menten; recombinant; pH 7.5, 25 °C; Km(L-Tryptophan) 0.006809 ± 0.000917 M, concentration(unknown compound) 4e-07 to 2e-06 M, concentration(L-Tryptophan) 0.0002 to 0.04 M, kcat/Km(L-Tryptophan) 15 M^-1 s^-1, kcat 0.103 ± 0.006 s^-1
  O2 + L-Tryptophan => L-Formylkynurenine; tissue liver; inhibited by D-Tryptophan; cofactor Heme; rate law Inhibition; recombinant; pH 7.5, 22 °C; Ki(D-Tryptophan) 0.012 ± 0.002 M, concentration(L-Tryptophan) 0.001 to 0.007 M, concentration(unknown compound) 9e-07 M
  O2 + L-Tryptophan => L-Formylkynurenine; tissue liver; inhibited by L-1-Methyltryptophan; cofactor Heme; rate law Inhibition; recombinant; pH 7.5, 22 °C; Ki(L-1-Methyltryptophan) 0.0003 ± 2.5e-05 M, concentration(unknown compound) 9e-07 M, concentration(L-Tryptophan) 0.001 to 0.006 M
  O2 + L-Tryptophan => L-Formylkynurenine; tissue liver; inhibited by 1-Methyl-D-tryptophan; cofactor Heme; rate law Inhibition; recombinant; pH 7.5, 22 °C; concentration(L-Tryptophan) 0.001 to 0.006 M, Ki(1-Methyl-D-tryptophan) 0.0033 ± 0.0004 M, concentration(unknown compound) 9e-07 M
Macaca fascicularis: tryptophan 2,3-dioxygenase (EC 1.13.11.11), TDO2 (G7P6G7). Source: Development of a mass spectrometry-based tryptophan 2, 3-dioxygenase assay using liver cytosol from multiple species (PMID 29959909).
  O2 + L-Tryptophan => L-Formylkynurenine; tissue liver; cofactor Heme; rate law Michaelis-Menten; pH 7.4, 37 °C; concentration(L-Tryptophan) 1e-05 to 0.01 M, concentration(unknown compound) 1 mg/ml, Km(L-Tryptophan) 7e-05 M
  O2 + L-Tryptophan => L-Formylkynurenine; tissue liver; inhibited by GNE-E; cofactor Heme
  O2 + L-Tryptophan => L-Formylkynurenine; tissue liver; inhibited by GNE-C; cofactor Heme
  L-Tryptophan + O2 => L-Formylkynurenine; tissue liver; inhibited by GNE-B; cofactor Heme
  O2 + L-Tryptophan => L-Formylkynurenine; tissue liver; inhibited by GNE-A; cofactor Heme
Monodelphis domestica: indoleamine 2,3-dioxygenase (EC 1.13.11.52).
  O2 + L-Tryptophan => L-Formylkynurenine; rate law Michaelis-Menten; recombinant; pH 6.5, 37 °C; concentration(L-Tryptophan) 2e-05 to 0.0002 M, kcat/Km(L-Tryptophan) 3.007e+06 M^-1 s^-1, kcat 18.98 ± 1.317 s^-1, Km(L-Tryptophan) 6.3e-06 ± 3.3e-06 M
  O2 + L-Tryptophan => L-Formylkynurenine; rate law Michaelis-Menten; recombinant; pH 6.5, 37 °C; kcat/Km(L-Tryptophan) 15 M^-1 s^-1, kcat 0.8967 ± 0.15 s^-1, concentration(L-Tryptophan) 0.0008 to 0.0264 M, Km(L-Tryptophan) 0.0607 ± 0.0136 M
  L-Tryptophan + O2 => L-Formylkynurenine; rate law Michaelis-Menten; recombinant; pH 6.5, 37 °C; kcat/Km(L-Tryptophan) 20 M^-1 s^-1, kcat 0.9533 ± 0.05833 s^-1, Km(L-Tryptophan) 0.0466 ± 0.0041 M, concentration(L-Tryptophan) 0.0008 to 0.0264 M
  L-Tryptophan + O2 => L-Formylkynurenine; rate law Michaelis-Menten; recombinant; pH 7.5, 37 °C; concentration(L-Tryptophan) 0.0008 to 0.0264 M, kcat/Km(L-Tryptophan) 36.67 M^-1 s^-1, Km(L-Tryptophan) 0.0212 ± 0.0019 M, kcat 0.785 ± 0.03667 s^-1
  L-Tryptophan + O2 => L-Formylkynurenine; rate law Inhibition; recombinant; pH 7.5, 37 °C; concentration(L-1-Methyltryptophan) 0 to 0.0012 M, Ki(L-1-Methyltryptophan) 0.0005172 ± 1.9e-05 M, concentration(unknown compound) 2e-07 M, concentration(L-Tryptophan) 0.0008 to 0.0264 M
Mus musculus: tryptophan 2,3-dioxygenase (EC 1.13.11.11), Tdo2 (P48776). Source: Development of a mass spectrometry-based tryptophan 2, 3-dioxygenase assay using liver cytosol from multiple species (PMID 29959909).
  L-Tryptophan + O2 => L-Formylkynurenine; tissue liver; cofactor Heme; rate law Michaelis-Menten; pH 7.4, 37 °C; concentration(L-Tryptophan) 1e-05 to 0.01 M, concentration(unknown compound) 1 mg/ml, Km(L-Tryptophan) 0.00032 M
  L-Tryptophan + O2 => L-Formylkynurenine; tissue liver; inhibited by GNE-A; cofactor Heme
  O2 + L-Tryptophan => L-Formylkynurenine; tissue liver; inhibited by GNE-B; cofactor Heme
  O2 + L-Tryptophan => L-Formylkynurenine; tissue liver; inhibited by GNE-C; cofactor Heme
  L-Tryptophan + O2 => L-Formylkynurenine; tissue liver; inhibited by GNE-E; cofactor Heme
  O2 + L-Tryptophan => L-Formylkynurenine; tissue liver; inhibited by Epacadostat; cofactor Heme
  L-Tryptophan + O2 => L-Formylkynurenine; tissue liver; inhibited by LM10; cofactor Heme
  O2 + L-Tryptophan => L-Formylkynurenine; tissue liver; inhibited by 680C91; cofactor Heme
Mus musculus: tryptophan 2,3-dioxygenase (EC 1.13.11.11), Tdo2 (P48776). Source: Stereospecificity of hepatic L-tryptophan 2,3-dioxygenase (PMID 6783035).
  L-Tryptophan + O2 => L-Formylkynurenine; tissue liver; inhibited by D-Tryptophan; cofactor Heme; rate law Competitive inhibition; pH 7.3, 25 °C; concentration(L-Tryptophan) 0 to 0.002 M, concentration(D-Tryptophan) 0 to 0.001 M, Ki(D-Tryptophan) 0.0009 M, Km(L-Tryptophan) 0.00021 M
  L-Tryptophan + O2 => L-Formylkynurenine; tissue liver; inhibited by Indole-3-acrylic acid; cofactor Heme; rate law Competitive inhibition; pH 7.3, 25 °C; Ki(Indole-3-acrylic acid) 4.5e-06 M, concentration(L-Tryptophan) 0.002 M
  L-Tryptophan + O2 => L-Formylkynurenine; tissue liver; activated by L-Ascorbate; cofactor Heme; rate law Activation; pH 7.3, 25 °C; concentration(L-Tryptophan) 0.002 M, concentration(L-Ascorbate) 0 to 0.001 M, Activation constant(L-Ascorbate) 2.5e-05 M, concentration(unknown compound) 0.00182 mg/ml
Mus musculus: tryptophan 2,3-dioxygenase (EC 1.13.11.11), Tdo2 (P48776), CAT (P00432). Source: Stereospecificity of hepatic L-tryptophan 2,3-dioxygenase (PMID 6783035).
  L-Tryptophan + O2 => L-Formylkynurenine; tissue liver; activated by Catalase, L-Ascorbate, Methylene blue; cofactor Heme; rate law Activation; pH 7.3, 25 °C; concentration(Catalase) 0 to 1e-06 M, concentration(unknown compound) 0.00182 mg/ml, concentration(L-Tryptophan) 0.002 M, Activation constant(Catalase) 3.8e-08 M, Activation constant(L-Ascorbate) 0.00035 M, concentration(L-Ascorbate) 0 to 0.005 M, Activation constant(Methylene blue) 6e-07 M, concentration(Methylene blue) 0 to 1e-05 M
Mus musculus: indoleamine 2,3-dioxygenase (EC 1.13.11.52).
  L-Tryptophan + O2 => L-Formylkynurenine; recombinant; pH 6.5, 37 °C; Km(L-Tryptophan) 2.81e-05 ± 5.89e-06 M, kcat/Km(L-Tryptophan) 4.235e+05 M^-1 s^-1, concentration(L-Tryptophan) 1e-05 to 0.0001 M, concentration(unknown compound) 5e-05 to 0.0002 mg/ml, kcat 11.9 s^-1
  O2 + L-Tryptophan => L-Formylkynurenine; rate law Michaelis-Menten; recombinant; pH 6.5, 37 °C; kcat/Km(L-Tryptophan) 8.767e+05 M^-1 s^-1, Km(L-Tryptophan) 1.91e-05 ± 5.7e-06 M, kcat 16.75 ± 1.31 s^-1, concentration(L-Tryptophan) 2e-05 to 0.0002 M
  L-Tryptophan + O2 => L-Formylkynurenine; rate law Michaelis-Menten; recombinant; pH 6.5, 37 °C; kcat/Km(L-Tryptophan) 33.33 M^-1 s^-1, kcat 1.837 ± 0.14 s^-1, Km(L-Tryptophan) 0.0541 ± 0.0057 M, concentration(L-Tryptophan) 0.0008 to 0.0264 M
  L-Tryptophan + O2 => L-Formylkynurenine; rate law Substrate inhibition; recombinant; pH 6.5, 37 °C; concentration(L-Tryptophan) 2e-05 to 0.0032 M, Ki(L-Tryptophan) 0.0016 M
  L-Tryptophan + O2 => L-Formylkynurenine; rate law Michaelis-Menten; recombinant; pH 6.5, 37 °C; kcat 1.742 ± 0.4083 s^-1, concentration(L-Tryptophan) 0.0008 to 0.0264 M, Km(L-Tryptophan) 0.0564 ± 0.0181 M, kcat/Km(L-Tryptophan) 30 M^-1 s^-1
  O2 + L-Tryptophan => L-Formylkynurenine; rate law Michaelis-Menten; recombinant; pH 7.5, 37 °C; kcat/Km(L-Tryptophan) 36.67 M^-1 s^-1, kcat 1.645 ± 0.1433 s^-1, Km(L-Tryptophan) 0.0459 ± 0.0058 M, concentration(L-Tryptophan) 0.0008 to 0.0264 M
  L-Tryptophan + O2 => L-Formylkynurenine; rate law Michaelis-Menten; recombinant; pH 6.5, 37 °C; concentration(L-Tryptophan) 5e-06 to 0.0006 M, Vmax 3.383 ± 0.15 s^-1, Vmax/Km(L-Tryptophan) 1.3e+05 M^-1 s^-1, Km(L-Tryptophan) 2.6e-05 ± 4e-06 M
  O2 + L-Tryptophan => L-Formylkynurenine; rate law Noncompetitive inhibition; recombinant; pH 6.5, 37 °C; concentration(Norharmane) 5e-05 to 0.0005 M, concentration(L-Tryptophan) 2.5e-05 to 0.0002 M, Ki(Norharmane) 0.00108 ± 0.00012 M
  L-Tryptophan + O2 => L-Formylkynurenine; rate law Competitive inhibition; recombinant; pH 6.5, 37 °C; Ki(L-1-Methyltryptophan) 0.000105 ± 3e-05 M, concentration(L-1-Methyltryptophan) 5e-05 to 0.0005 M, concentration(L-Tryptophan) 2.5e-05 to 0.0002 M
  L-Tryptophan + O2 => L-Formylkynurenine; recombinant; pH 7.4, 37 °C; concentration(unknown compound) 5e-08 M, Vmax 5.633e-05 ± 2.5e-06 katal g^-1, concentration(L-Tryptophan) 0 to 0.04 M, Km(L-Tryptophan) 2.8e-05 ± 4e-06 M
  L-Tryptophan + O2 => L-Formylkynurenine; recombinant; pH 7.4, 37 °C; concentration(L-Tryptophan) 0 to 0.04 M, concentration(unknown compound) 5e-08 M, Vmax 2e-06 ± 1.667e-07 katal g^-1, Km(L-Tryptophan) 2.9e-05 ± 9e-06 M
  L-Tryptophan + O2 => L-Formylkynurenine; recombinant; pH 7.4, 37 °C; Km(L-Tryptophan) 0.012 ± 0.003 M, concentration(L-Tryptophan) 0 to 0.04 M, concentration(unknown compound) 5e-08 M, Vmax 4.5e-07 ± 5e-08 katal g^-1
  O2 + L-Tryptophan => L-Formylkynurenine; rate law Competitive inhibition; recombinant; pH 7.4, 37 °C; concentration(L-Tryptophan) 0 to 0.04 M, concentration(unknown compound) 5e-08 M, Ki(L-1-Methyltryptophan) 0.000105 ± 3e-05 M
  O2 + L-Tryptophan => L-Formylkynurenine; rate law Noncompetitive inhibition; recombinant; pH 7.4, 37 °C; concentration(L-Tryptophan) 0 to 0.04 M, concentration(unknown compound) 5e-08 M, Ki(Norharmane) 0.00108 ± 0.00012 M
  O2 + L-Tryptophan => L-Formylkynurenine; rate law Noncompetitive inhibition; recombinant; pH 7.4, 37 °C; concentration(L-Tryptophan) 0 to 0.04 M, concentration(unknown compound) 5e-08 M, Ki(Norharmane) 0.00173 ± 0.00057 M
  O2 + L-Tryptophan => L-Formylkynurenine; rate law Noncompetitive inhibition; recombinant; pH 7.4, 37 °C; Ki(Norharmane) 0.00069 ± 5e-05 M, concentration(L-Tryptophan) 0 to 0.04 M, concentration(unknown compound) 5e-08 M
  O2 + L-Tryptophan => L-Formylkynurenine; recombinant; pH 7.4, 37 °C; Km(L-Tryptophan) 0.00053 ± 0.0001 M, concentration(unknown compound) 5e-08 M, Vmax 2.167e-06 ± 1.667e-07 katal g^-1, concentration(L-Tryptophan) 0 to 0.04 M
  L-Tryptophan + O2 => L-Formylkynurenine; rate law Competitive inhibition; recombinant; pH 7.4, 37 °C; concentration(L-Tryptophan) 0 to 0.04 M, Ki(L-1-Methyltryptophan) 0.00044 ± 0.00012 M, concentration(unknown compound) 5e-08 M
  L-Tryptophan + O2 => L-Formylkynurenine; rate law Competitive inhibition; recombinant; pH 7.4, 37 °C; Ki(1-Methyl-D-tryptophan) 0.0113 ± 0.0004 M, concentration(L-Tryptophan) 0 to 0.04 M, concentration(unknown compound) 5e-08 M
  L-Tryptophan + O2 => L-Formylkynurenine; rate law Competitive inhibition; recombinant; pH 7.4, 37 °C; concentration(L-Tryptophan) 0 to 0.04 M, concentration(unknown compound) 5e-08 M, Ki(L-1-Methyltryptophan) 8e-05 ± 2e-05 M
  O2 + L-Tryptophan => L-Formylkynurenine; rate law Competitive inhibition; recombinant; pH 7.4, 37 °C; concentration(L-Tryptophan) 0 to 0.04 M, Ki(L-1-Methyltryptophan) 0.00275 ± 0.00056 M, concentration(unknown compound) 5e-08 M
  O2 + L-Tryptophan => L-Formylkynurenine; rate law Noncompetitive inhibition; recombinant; pH 7.4, 37 °C; concentration(L-Tryptophan) 0 to 0.04 M, concentration(unknown compound) 5e-08 M, Ki(Norharmane) 0.00196 ± 0.00034 M
Mus musculus: indoleamine 2,3-dioxygenase (EC 1.13.11.52), Ido1 (P28776). Source: Low efficiency IDO2 enzymes are conserved in lower vertebrates, whereas higher efficiency IDO1 enzymes are dispensable (PMID 25950090).
  L-Tryptophan + O2 => L-Formylkynurenine; cofactor Heme; rate law Michaelis-Menten; recombinant; pH 7, 37 °C; kcat/Km(L-Tryptophan) 9.2e+05 M^-1 s^-1, Km(L-Tryptophan) 1.58e-05 ± 1.1e-06 M, concentration(L-Tryptophan) 0 to 0.0001 M, kcat 14.54 ± 0.245 s^-1
  O2 + L-Tryptophan => L-Formylkynurenine; cofactor Heme
Mus musculus: indoleamine 2,3-dioxygenase (EC 1.13.11.52), Ido2 (Q8R0V5). Source: Evolution of vertebrate indoleamine 2,3-dioxygenases (PMID 18026683).
  O2 + L-Tryptophan => L-Formylkynurenine; tissue liver; recombinant; pH 6.5, 37 °C; concentration(unknown compound) 0.02 mg/ml, Km(L-Tryptophan) 0.03883 ± 0.002823 M, kcat/Km(L-Tryptophan) 39.83 M^-1 s^-1, kcat 1.545 s^-1, concentration(L-Tryptophan) 0.0008 to 0.0264 M
Mus musculus: indoleamine 2,3-dioxygenase (EC 1.13.11.52), Ido2 (Q8R0V5). Source: Low efficiency IDO2 enzymes are conserved in lower vertebrates, whereas higher efficiency IDO1 enzymes are dispensable (PMID 25950090).
  O2 + L-Tryptophan => L-Formylkynurenine; cofactor Heme
  values for wildtype IDO1 His6-tag, pH 7.0, 37.0 °C: Km(L-Tryptophan) 1.58e-05 M, kcat(L-Tryptophan) 14.54 s^-1, kcat/Km(L-Tryptophan) 9.2e+05 M^-1 s^-1
  values for mutant IDO1 S171T, His6-tag, pH 7.0, 37.0 °C: Km(L-Tryptophan) 7.13e-05 M, kcat(L-Tryptophan) 6.577 s^-1, kcat/Km(L-Tryptophan) 9.167e+04 M^-1 s^-1
  values for mutant IDO2 T171S, His6-tag, pH 7.0, 37.0 °C: Km(L-Tryptophan) 0.0094 M, kcat(L-Tryptophan) 2.89 s^-1, kcat/Km(L-Tryptophan) 306.7 M^-1 s^-1
Ornithorhynchus anatinus: indoleamine 2,3-dioxygenase (EC 1.13.11.52).
  O2 + L-Tryptophan => L-Formylkynurenine; rate law Michaelis-Menten; recombinant; pH 6.5, 37 °C; kcat/Km(L-Tryptophan) 5.5e+04 M^-1 s^-1, Km(L-Tryptophan) 5.37e-05 ± 5.7e-06 M, kcat 2.912 ± 0.1233 s^-1, concentration(L-Tryptophan) 2e-05 to 0.0002 M
  O2 + L-Tryptophan => L-Formylkynurenine; rate law Michaelis-Menten; recombinant; pH 6.5, 37 °C; kcat 4.318 ± 0.42 s^-1, concentration(L-Tryptophan) 0.0008 to 0.0264 M, kcat/Km(L-Tryptophan) 70 M^-1 s^-1, Km(L-Tryptophan) 0.0624 ± 0.0081 M
  L-Tryptophan + O2 => L-Formylkynurenine; rate law Michaelis-Menten; recombinant; pH 6.5, 37 °C; kcat/Km(L-Tryptophan) 105 M^-1 s^-1, kcat 6.643 ± 0.3767 s^-1, concentration(L-Tryptophan) 0.0008 to 0.0264 M, Km(L-Tryptophan) 0.0628 ± 0.0047 M
  L-Tryptophan + O2 => L-Formylkynurenine; rate law Michaelis-Menten; recombinant; pH 7.5, 37 °C; concentration(L-Tryptophan) 0.0008 to 0.0264 M, kcat/Km(L-Tryptophan) 128.3 M^-1 s^-1, kcat 6.127 ± 0.2933 s^-1, Km(L-Tryptophan) 0.0475 ± 0.0032 M
  O2 + L-Tryptophan => L-Formylkynurenine; rate law Inhibition; recombinant; pH 7.5, 37 °C; concentration(L-1-Methyltryptophan) 0 to 0.0012 M, Ki(L-1-Methyltryptophan) 0.002198 ± 6.7e-05 M, concentration(unknown compound) 1e-07 M, concentration(L-Tryptophan) 0.0008 to 0.0264 M
Ornithorhynchus anatinus: indoleamine 2,3-dioxygenase (EC 1.13.11.52), IDO (B3Y9H6). Source: Low efficiency IDO2 enzymes are conserved in lower vertebrates, whereas higher efficiency IDO1 enzymes are dispensable (PMID 25950090).
  L-Tryptophan + O2 => L-Formylkynurenine; cofactor Heme; rate law Michaelis-Menten; recombinant; pH 8, 37 °C; kcat 4.27 ± 0.09667 s^-1, concentration(L-Tryptophan) 0 to 0.0001 M, Km(L-Tryptophan) 2.25e-05 ± 1.7e-06 M, kcat/Km(L-Tryptophan) 1.9e+05 M^-1 s^-1
  O2 + L-Tryptophan => L-Formylkynurenine; cofactor Heme
Ornithorhynchus anatinus: indoleamine 2,3-dioxygenase (EC 1.13.11.52), IDO2 (B3Y9H7). Source: Low efficiency IDO2 enzymes are conserved in lower vertebrates, whereas higher efficiency IDO1 enzymes are dispensable (PMID 25950090).
  O2 + L-Tryptophan => L-Formylkynurenine; cofactor Heme
  values for wildtype IDO1 His6-tag, pH 8.0, 37.0 °C: Km(L-Tryptophan) 2.25e-05 M, kcat(L-Tryptophan) 4.27 s^-1, kcat/Km(L-Tryptophan) 1.9e+05 M^-1 s^-1
  values for mutant IDO1 S171T, His6-tag, pH 8.0, 37.0 °C: Km(L-Tryptophan) 6.31e-05 M, kcat(L-Tryptophan) 4.562 s^-1, kcat/Km(L-Tryptophan) 7.167e+04 M^-1 s^-1
  values for mutant IDO2 T171S, His6-tag, pH 7.5, 37.0 °C: Km(L-Tryptophan) 0.01236 M, kcat(L-Tryptophan) 4.208 s^-1, kcat/Km(L-Tryptophan) 340 M^-1 s^-1
Oryctolagus cuniculus: indoleamine 2,3-dioxygenase (EC 1.13.11.52). Source: Indoleamine 2,3-dioxygenase. Purification and some properties (PMID 26687).
  O2 + L-Tryptophan => L-Formylkynurenine; tissue small intestine; pH 6.6, 24 °C; concentration(unknown compound) 0.026 to 0.39 mg/ml, Vmax 1.65 mol s^-1 mol^-1, Km(L-Tryptophan) 4.5e-05 M
Oryctolagus cuniculus: indoleamine 2,3-dioxygenase (EC 1.13.11.52), G1SJI2. Source: Tryptophan pyrrolase of rabbit intestine. D- and L-tryptophan-cleaving enzyme or enzymes (PMID 6065097).
  L-Tryptophan + O2 => L-Formylkynurenine; tissue small intestine; cofactor Methylene blue, L-Ascorbate, Heme; pH 6.5, 37 °C; concentration(Methylene blue) 5e-05 M, Km(L-Tryptophan) 2e-05 M, concentration(L-Ascorbate) 0.01 M, concentration(L-Tryptophan) 0 to 0.0005 M
Oryctolagus cuniculus: indoleamine 2,3-dioxygenase (EC 1.13.11.52), G1SJI2. Source: Indoleamine 2,3-dioxygenase. Equilibrium studies of the tryptophan binding to the ferric, ferrous, and CO- bound enzymes (PMID 7354029).
  O2 + L-Tryptophan => L-Formylkynurenine; tissue meningioma cell; cofactor Heme; rate law Allosteric feedback inhibition; pH 6, 24 °C; Km(L-Tryptophan) 5e-05 M, Ki(L-Tryptophan) 0.03 M
  L-Tryptophan + O2 => L-Formylkynurenine; tissue meningioma cell; cofactor Heme; rate law Allosteric feedback inhibition; pH 7, 24 °C; Km(L-Tryptophan) 1.3e-05 M, Ki(L-Tryptophan) 0.0042 M
  O2 + L-Tryptophan => L-Formylkynurenine; tissue meningioma cell; cofactor Heme; rate law Allosteric feedback inhibition; pH 8, 24 °C; Km(L-Tryptophan) 6.5e-06 M, Ki(L-Tryptophan) 0.0004 M
Oryzias latipes: indoleamine 2,3-dioxygenase (EC 1.13.11.52), ido1 (A0A3B3IEZ6). Source: Low efficiency IDO2 enzymes are conserved in lower vertebrates, whereas higher efficiency IDO1 enzymes are dispensable (PMID 25950090).
  L-Tryptophan + O2 => L-Formylkynurenine; cofactor Heme; rate law Michaelis-Menten; recombinant; pH 7.5, 37 °C; kcat 1.133 ± 0.02667 s^-1, concentration(L-Tryptophan) 0.0005 to 0.027 M, Km(L-Tryptophan) 0.02467 ± 0.001015 M, kcat/Km(L-Tryptophan) 46 M^-1 s^-1
  L-Tryptophan + O2 => L-Formylkynurenine; cofactor Heme
Oryzias latipes: indoleamine 2,3-dioxygenase (EC 1.13.11.52), LOC101169805 (H2LMG8). Source: Low efficiency IDO2 enzymes are conserved in lower vertebrates, whereas higher efficiency IDO1 enzymes are dispensable (PMID 25950090).
  O2 + L-Tryptophan => L-Formylkynurenine; cofactor Heme; rate law Michaelis-Menten; recombinant; pH 7.5, 37 °C; Km(L-Tryptophan) 0.0003511 ± 7e-06 M, kcat 4.175 ± 0.02167 s^-1, kcat/Km(L-Tryptophan) 1.167e+04 M^-1 s^-1, concentration(L-Tryptophan) 0.0002 to 0.0032 M
  L-Tryptophan + O2 => L-Formylkynurenine; cofactor Heme
Pelodiscus sinensis japonicus: indoleamine 2,3-dioxygenase (EC 1.13.11.52). Source: Low efficiency IDO2 enzymes are conserved in lower vertebrates, whereas higher efficiency IDO1 enzymes are dispensable (PMID 25950090).
  L-Tryptophan + O2 => L-Formylkynurenine; cofactor Heme; rate law Michaelis-Menten; recombinant; pH 7.5, 37 °C; kcat 0.75 ± 0.015 s^-1, kcat/Km(L-Tryptophan) 73.33 M^-1 s^-1, concentration(L-Tryptophan) 0.001 to 0.017 M, Km(L-Tryptophan) 0.01014 ± 0.00042 M
  L-Tryptophan + O2 => L-Formylkynurenine; cofactor Heme
Rattus norvegicus: tryptophan 2,3-dioxygenase (EC 1.13.11.11).
  L-Tryptophan + O2 => L-Formylkynurenine; rate law Michaelis-Menten; recombinant; pH 7, 37 °C; concentration(L-Tryptophan) 0 to 0.006 M, Km(L-Tryptophan) 0.000221 M, concentration(Hemin) 6e-06 M, Vmax 0.0001073 mol s^-1 g^-1
Rattus norvegicus: tryptophan 2,3-dioxygenase (EC 1.13.11.11), Tdo2 (P21643). Source: Development of a mass spectrometry-based tryptophan 2, 3-dioxygenase assay using liver cytosol from multiple species (PMID 29959909).
  O2 + L-Tryptophan => L-Formylkynurenine; tissue liver; cofactor Heme; rate law Michaelis-Menten; pH 7.4, 37 °C; Km(L-Tryptophan) 0.00035 M, concentration(unknown compound) 1 mg/ml, concentration(L-Tryptophan) 1e-05 to 0.01 M
  L-Tryptophan + O2 => L-Formylkynurenine; tissue liver; inhibited by GNE-E; cofactor Heme
  L-Tryptophan + O2 => L-Formylkynurenine; tissue liver; inhibited by GNE-C; cofactor Heme
  O2 + L-Tryptophan => L-Formylkynurenine; tissue liver; inhibited by GNE-B; cofactor Heme
  O2 + L-Tryptophan => L-Formylkynurenine; tissue liver; inhibited by GNE-A; cofactor Heme
  O2 + L-Tryptophan => L-Formylkynurenine; tissue liver; inhibited by 680C91; cofactor Heme
Saccharomyces cerevisiae: indoleamine 2,3-dioxygenase (EC 1.13.11.52), BNA2 (P47125). Source: Molecular evolution and characterization of fungal indoleamine 2,3-dioxygenases (PMID 21170645).
  O2 + L-Tryptophan => L-Formylkynurenine; rate law Michaelis-Menten; recombinant; pH 6.5, 37 °C; concentration(L-Tryptophan) 0 to 0.003 M, kcat 8.247 ± 0.07833 s^-1, kcat/Km(L-Tryptophan) 2e+04 M^-1 s^-1, Km(L-Tryptophan) 0.000412 ± 1.3e-05 M
Sulculus diversicolor: indoleamine 2,3-dioxygenase (EC 1.13.11.52), ido1 (A2Q0R5). Source: Evolution of vertebrate indoleamine 2,3-dioxygenases (PMID 18026683).
  L-Tryptophan + O2 => L-Formylkynurenine; recombinant; pH 6.5, 37 °C; kcat/Km(L-Tryptophan) 9.5 M^-1 s^-1, Km(L-Tryptophan) 0.04266 ± 0.007293 M, concentration(L-Tryptophan) 0.0008 to 0.0264 M, concentration(unknown compound) 0.02 mg/ml, kcat 0.4068 s^-1
Xanthomonas campestris: tryptophan 2,3-dioxygenase (EC 1.13.11.11).
  L-Tryptophan + O2 => L-Formylkynurenine; rate law Michaelis-Menten; recombinant; pH 6, 25 °C; kcat 19.7 s^-1, Km(L-Tryptophan) 0.000256 M, concentration(L-Tryptophan) 0 to 0.015 M
  O2 + L-Tryptophan => L-Formylkynurenine; rate law Michaelis-Menten; recombinant; pH 6.5, 25 °C; concentration(L-Tryptophan) 0 to 0.015 M, kcat 21.7 s^-1, Km(L-Tryptophan) 0.000162 M
  O2 + L-Tryptophan => L-Formylkynurenine; rate law Michaelis-Menten; recombinant; pH 7, 25 °C; Km(L-Tryptophan) 0.000121 M, kcat 21.6 s^-1, concentration(L-Tryptophan) 0 to 0.015 M
  L-Tryptophan + O2 => L-Formylkynurenine; rate law Michaelis-Menten; recombinant; pH 8, 25 °C; concentration(L-Tryptophan) 0 to 0.015 M, Km(L-Tryptophan) 9.12e-05 M, kcat 18.3 s^-1
  L-Tryptophan + O2 => L-Formylkynurenine; rate law Michaelis-Menten; recombinant; pH 8.3, 25 °C; Km(L-Tryptophan) 8.9e-05 M, kcat 19 s^-1, concentration(L-Tryptophan) 0 to 0.015 M
  L-Tryptophan + O2 => L-Formylkynurenine; rate law Michaelis-Menten; recombinant; pH 7.5, 25 °C; kcat 19.5 ± 1.2 s^-1, Km(L-Tryptophan) 0.000114 ± 1e-06 M, concentration(L-Tryptophan) 0 to 0.015 M
  O2 + L-Tryptophan => L-Formylkynurenine; rate law Competitive inhibition; recombinant; pH 7.5, 25 °C; concentration(L-Tryptophan) 0 to 0.015 M, Ki(D-Tryptophan) 0.0165 ± 0.0033 M, concentration(D-Tryptophan) 0 to 0.05 M
  O2 + L-Tryptophan => L-Formylkynurenine; rate law Michaelis-Menten; recombinant; pH 7.5, 25 °C; Km(O2) 0.000116 ± 2e-06 M, kcat 35.4 ± 0.9 s^-1
Xanthomonas campestris: tryptophan 2,3-dioxygenase (EC 1.13.11.11), kynA (Q8PDA8). Source: Histidine 55 of tryptophan 2,3-dioxygenase is not an active site base but regulates catalysis by controlling substrate binding (PMID 18783250).
  L-Tryptophan + O2 => L-Formylkynurenine; cofactor Heme
  values for mutant H55S C-terminal His6-tagged, pH 7.5, 25.0 °C: Km(L-Tryptophan) 0.000197 M, Km(O2) 9.9e-05 M, kcat(L-Tryptophan) 2.6 s^-1, kcat(O2) 7.88 s^-1, kcat/Km(L-Tryptophan) 1.32e+05 M^-1 s^-1
  values for wildtype C-terminal His6-tagged, pH 6.0, 25.0 °C: Km(L-Tryptophan) 0.000256 M, kcat(L-Tryptophan) 19.7 s^-1
  values for mutant H55A C-terminal His6-tagged, pH 6.0, 25.0 °C: Km(L-Tryptophan) 0.000136 M, kcat(L-Tryptophan) 5.86 s^-1
  values for mutant H55S C-terminal His6-tagged, pH 6.0, 25.0 °C: Km(L-Tryptophan) 0.0003 M, kcat(L-Tryptophan) 4.91 s^-1
  values for wildtype C-terminal His6-tagged, pH 6.5, 25.0 °C: Km(L-Tryptophan) 0.000162 M, kcat(L-Tryptophan) 21.7 s^-1
  values for mutant H55A C-terminal His6-tagged, pH 6.5, 25.0 °C: Km(L-Tryptophan) 0.000166 M, kcat(L-Tryptophan) 5.42 s^-1
  values for mutant H55S C-terminal His6-tagged, pH 6.5, 25.0 °C: Km(L-Tryptophan) 0.00023 M, kcat(L-Tryptophan) 3.66 s^-1
  values for wildtype C-terminal His6-tagged, pH 7.0, 25.0 °C: Km(L-Tryptophan) 0.000121 M, kcat(L-Tryptophan) 21.6 s^-1
  values for mutant H55A C-terminal His6-tagged, pH 7.0, 25.0 °C: Km(L-Tryptophan) 0.000213 M, kcat(L-Tryptophan) 4.69 s^-1
  values for mutant H55S C-terminal His6-tagged, pH 7.0, 25.0 °C: Km(L-Tryptophan) 0.000192 M, kcat(L-Tryptophan) 3.09 s^-1
  values for wildtype C-terminal His6-tagged, pH 8.0, 25.0 °C: Km(L-Tryptophan) 9.12e-05 M, kcat(L-Tryptophan) 18.3 s^-1
  values for mutant H55A C-terminal His6-tagged, pH 8.0, 25.0 °C: Km(L-Tryptophan) 0.000164 M, kcat(L-Tryptophan) 2.7 s^-1
  values for mutant H55S C-terminal His6-tagged, pH 8.0, 25.0 °C: Km(L-Tryptophan) 0.000134 M, kcat(L-Tryptophan) 2.28 s^-1
  values for wildtype C-terminal His6-tagged, pH 8.3, 25.0 °C: Km(L-Tryptophan) 8.9e-05 M, kcat(L-Tryptophan) 19 s^-1
  values for mutant H55A C-terminal His6-tagged, pH 8.3, 25.0 °C: Km(L-Tryptophan) 0.000218 M, kcat(L-Tryptophan) 2.86 s^-1
  values for mutant H55S C-terminal His6-tagged, pH 8.3, 25.0 °C: Km(L-Tryptophan) 0.000121 M, kcat(L-Tryptophan) 2.1 s^-1
  values for mutant H55A C-terminal His6-tagged, pH 7.5, 25.0 °C: Km(O2) 4.57e-05 M, kcat(O2) 3.86 s^-1
Xanthomonas campestris: tryptophan 2,3-dioxygenase (EC 1.13.11.11), kynA (Q8PDA8). Source: Reassessment of the reaction mechanism in the heme dioxygenases (PMID 19275153).
  O2 + L-Tryptophan => L-Formylkynurenine; inhibited by L-1-Methyltryptophan; cofactor Heme
  L-Tryptophan + O2 => L-Formylkynurenine; inhibited by L-1-Methyltryptophan; cofactor Heme
Xenopus laevis: indoleamine 2,3-dioxygenase (EC 1.13.11.52).
  O2 + L-Tryptophan => L-Formylkynurenine; recombinant; pH 6.5, 37 °C; concentration(L-Tryptophan) 0.0008 to 0.0264 M, Km(L-Tryptophan) 0.01169 ± 0.0005774 M, kcat/Km(L-Tryptophan) 190 M^-1 s^-1, kcat 2.223 s^-1, concentration(unknown compound) 0.02 mg/ml
  L-Tryptophan + O2 => L-Formylkynurenine; rate law Michaelis-Menten; recombinant; pH 6.5, 37 °C; kcat 2.202 ± 0.06167 s^-1, kcat/Km(L-Tryptophan) 176.7 M^-1 s^-1, concentration(L-Tryptophan) 0.0008 to 0.0264 M, Km(L-Tryptophan) 0.0125 ± 0.0008 M
  L-Tryptophan + O2 => L-Formylkynurenine; rate law Michaelis-Menten; recombinant; pH 7.5, 37 °C; kcat/Km(L-Tryptophan) 315 M^-1 s^-1, concentration(L-Tryptophan) 0.0008 to 0.0264 M, Km(L-Tryptophan) 0.0074 ± 0.0006 M, kcat 2.332 ± 0.06667 s^-1
  O2 + L-Tryptophan => L-Formylkynurenine; rate law Inhibition; recombinant; pH 7.5, 37 °C; concentration(L-1-Methyltryptophan) 0 to 0.0004 M, concentration(unknown compound) 1e-07 M, concentration(L-Tryptophan) 0.0008 to 0.0264 M, Ki(L-1-Methyltryptophan) 0.0001396 ± 7.3e-06 M
Xenopus laevis: indoleamine 2,3-dioxygenase (EC 1.13.11.52), ido2.L (A2BD60). Source: Low efficiency IDO2 enzymes are conserved in lower vertebrates, whereas higher efficiency IDO1 enzymes are dispensable (PMID 25950090).
  O2 + L-Tryptophan => L-Formylkynurenine; cofactor Heme; rate law Michaelis-Menten; recombinant; pH 7.5, 37 °C; concentration(L-Tryptophan) 0.001 to 0.018 M, kcat/Km(L-Tryptophan) 341.7 M^-1 s^-1, Km(L-Tryptophan) 0.007313 ± 0.000315 M, kcat 2.493 ± 0.04833 s^-1
  O2 + L-Tryptophan => L-Formylkynurenine; cofactor Heme

Reaction: L-Tryptophan + O2 <-> L-Formylkynurenine (SABIO-RK)